BioModels BIOMD0000000432: Sarma2012 - Interaction topologies of MAPK cascade (M4_K2_QSS_USEQ)

Organism: cellular organisms
Publication: PMID 22748295
Annotated as: GO:0000165

Sarma2012 - Interaction topologies of MAPK cascade (M4_K2_QSS_USEQ)
The paper presents the various interaction topologies between the kinases and phosphatases of MAPK cascade. They are represented as M1, M2, M3 and M4. The kinases of the cascades are MKKK, MKK and MK, and Phos1, Phos2 and Phos3 are phosphatases of the system. All three kinases in a M1 type network have specific phosphatases Phos1, Phos2 and Phos3 for the dephosphorylation process. In a M2 type system, kinases MKKK and MKK are dephosphorylated by Phos1 and MK is dephosphorylated by Phos2. The architecture of system like M3 is such that MKKK gets dephosphorylated by Phos1, whereas Phos2 dephosphorylates both MKK and MK. Finally, the MAPK cascade exhibiting more complex design of interaction such as M4 is such that MKKK and MKK are dephosphorylated by Phos1 whereas MKK and MK are dephosphorylated by Phos2. In addition, as it is plausible that the kinases can sequester their respective phosphatases by binding to them, this is considered in the design of the systems (PSEQ-sequestrated system; USEQ-Unsequestrated system). The robustness of different interaction designs of the systems is checked, considering both MichaelisMenten type kinetics (K1) and elementary mass action kinetics (K2). In the living systems, the MAPK cascade transmit both short and long duration signals where short duration signals trigger proliferation and long duration signals trigger cell differentiation. These signal variants are considered to interpret the systems behaviour. It is also tested how the robustness and signal response behaviour of K2 models are affected when K2 assumes quasi steady state (QSS). The combinations of the above variants resulted in 40 models (MODEL1204280001-MODEL1204280040). All these 40 models are available from BioModels Database .
Models that correspond to type M4 with mass-action kinetics K2, in four condition 1) USEQ [ MODEL1204280020 - M4_K2_USEQ], 2) PSEQ [ MODEL1204280024 - M4_K2_PSEQ], 3) QSS_USEQ [ MODEL1204280036 - M4_K2_QSS_USEQ] and 4) QSS_PSEQ [ MODEL1204280040 - M4_K2_QSS_PSEQ] are available from the curated branch. The remaining 36 models can be accessed from the non-curated branch.
This model [ MODEL1204280036 - M4_K2_QSS_USEQ] correspond to type M4 with mass-action kinetics K2, in QSS (quasi steady state) and USEQ (Unsequestrated ) condition. .
This model is described in the article:
Different designs of kinase-phosphatase interactions and phosphatase sequestration shapes the robustness and signal flow in the MAPK cascade.
Sarma U, Ghosh I.
BMC Syst Biol. 2012 Jul 2;6(1):82.
Abstract:
BACKGROUND: The three layer mitogen activated protein kinase (MAPK) signaling cascade exhibits different designs of interactions between its kinases and phosphatases. While the sequential interactions between the three kinases of the cascade are tightly preserved, the phosphatases of the cascade, such as MKP3 and PP2A, exhibit relatively diverse interactions with their substrate kinases. Additionally, the kinases of the MAPK cascade can also sequester their phosphatases. Thus, each topologically distinct interaction design of kinases and phosphatases could exhibit unique signal processing characteristics, and the presence of phosphatase sequestration may lead to further fine tuning of the propagated signal.
RESULTS: We have built four models of the MAPK cascade, each model with identical kinase-kinase interactions but unique kinases-phosphatases interactions. Our simulations unravelled that MAPK cascade's robustness to external perturbations is a function of nature of interaction between its kinases and phosphatases. The cascade's output robustness was enhanced when phosphatases were sequestrated by their target kinases. We uncovered a novel implicit/hidden negative feedback loop from the phosphatase MKP3 to its upstream kinase Raf-1, in a cascade resembling the B cell MAPK cascade. Notably, strength of the feedback loop was reciprocal to the strength of phosphatases' sequestration and stronger sequestration abolished the feedback loop completely. An experimental method to verify the presence of the feedback loop is also proposed. We further showed, when the models were activated by transient signal, memory (total time taken by the cascade output to reach its unstimulated level after removal of signal) of a cascade was determined by the specific designs of interaction among its kinases and phosphatases.
CONCLUSIONS: Differences in interaction designs among the kinases and phosphatases can differentially shape the robustness and signal response behaviour of the MAPK cascade and phosphatase sequestration dramatically enhances the robustness to perturbations in each of the cascade. An implicit negative feedback loop was uncovered from our analysis and we found that strength of the negative feedback loop is reciprocally related to the strength of phosphatase sequestration. Duration of output phosphorylation in response to a transient signal was also found to be determined by the individual cascade's kinase-phosphatase interaction design.

Compartments: compartment (size 1) GO:0005623; No Name (size 1)

Species
- MKKK [compartment]: symbol species_1; initial 300; UniProt P04049 RAF1
- MKKK_P [compartment]: symbol species_2; initial 0; UniProt P04049 RAF1; KEGG C00562
- MKK [compartment]: symbol species_3; initial 1200; UniProt Q02750 MAP2K1
- MKK_P [compartment]: symbol species_4; initial 0; UniProt Q02750 MAP2K1; KEGG C00562
- MKK_PP [compartment]: symbol species_5; initial 0; UniProt Q02750 MAP2K1; KEGG C00562
- MK [compartment]: symbol species_6; initial 1200; UniProt P27361 MAPK3
- MK_P [compartment]: symbol species_7; initial 0; UniProt P27361 MAPK3; KEGG C00562
- MK_PP [compartment]: symbol species_8; initial 0; UniProt P27361 MAPK3; KEGG C00562
- P1 [compartment]: symbol species_9; initial 100; UniProt P51452 DUSP3
- P2 [compartment]: symbol species_10; initial 200; UniProt P51452 DUSP3
- Sig [compartment]: symbol species_11; initial 20; UniProt P61225 RAP2B

Reactions
1. 1: MKKK [compartment] => MKKK_P [compartment]
   modifiers: Sig [compartment] (raises the rate), MKKK [compartment]
   rate = compartment_1 * function_1(species_1, parameter_1, k1, species_11)
   with k1 = 1
   GO:0016310
2. 2: MKKK_P [compartment] => MKKK [compartment]
   modifiers: MKKK [compartment], P1 [compartment] (raises the rate), MKK_PP [compartment] (lowers the rate), MKK_P [compartment] (lowers the rate), MKK [compartment], MKKK_P [compartment]
   rate = compartment_1 * function_2(species_2, species_1, species_9, species_5, species_4, species_3, parameter_11, parameter_2, parameter_5, parameter_6, k2a)
   with k2a = 0.086
   GO:0016311
3. 3: MKK [compartment] => MKK_P [compartment]
   modifiers: MKKK_P [compartment] (raises the rate), MKK_P [compartment], MKK [compartment]
   rate = compartment_1 * function_3(k3, species_2, species_3, parameter_3, species_4, parameter_4)
   with k3 = 0.01
   GO:0016310
4. 4: MKK_P [compartment] => MKK_PP [compartment]
   modifiers: MKKK_P [compartment] (raises the rate), MKK [compartment] (lowers the rate), MKK_P [compartment]
   rate = compartment_1 * function_4(k4, species_2, species_4, parameter_4, species_3, parameter_3)
   with k4 = 15
   GO:0016310
5. 5: MKK_PP [compartment] => MKK_P [compartment]
   modifiers: MKK_P [compartment], MK_P [compartment] (lowers the rate), MK_PP [compartment] (lowers the rate), P1 [compartment] (raises the rate), MKK [compartment], MK [compartment], MKKK [compartment], MKKK_P [compartment] (lowers the rate), P2 [compartment] (raises the rate), MKK_PP [compartment]
   rate = compartment_1 * function_5(species_5, species_4, species_7, species_8, species_9, species_3, species_6, k5a, parameter_5, species_1, species_2, k5b, species_10, parameter_13, parameter_6, parameter_11, parameter_2, parameter_14, parameter_12, parameter_10, parameter_9)
   with k5a = 0.092, k5b = 0.092
   GO:0016311
6. 6: MKK_P [compartment] => MKK [compartment]
   modifiers: P1 [compartment] (raises the rate), MKK_PP [compartment] (lowers the rate), MK_P [compartment] (lowers the rate), MK_PP [compartment] (lowers the rate), MKK [compartment], MK [compartment], MKKK [compartment], MKKK_P [compartment] (lowers the rate), P2 [compartment] (raises the rate), MKK_P [compartment]
   rate = compartment_1 * function_6(species_9, species_4, species_5, species_7, species_8, species_3, species_6, k6a, parameter_6, species_1, species_2, species_10, parameter_14, parameter_2, parameter_11, parameter_5, k6b, parameter_13, parameter_12, parameter_10, parameter_9)
   with k6a = 0.086, k6b = 0.086
   GO:0016311
7. 7: MK [compartment] => MK_P [compartment]
   modifiers: MKK_PP [compartment] (raises the rate), MK_P [compartment], MK [compartment]
   rate = compartment_1 * function_7(k7, species_5, species_6, parameter_7, species_7, parameter_8)
   with k7 = 0.01
   GO:0016310
8. 8: MK_P [compartment] => MK_PP [compartment]
   modifiers: MKK_PP [compartment] (raises the rate), MK [compartment] (lowers the rate), MK_P [compartment]
   rate = compartment_1 * function_8(k7, species_5, species_7, parameter_8, species_6, parameter_7)
   with k7 = 15
   GO:0016310
9. 9: MK_PP [compartment] => MK_P [compartment]
   modifiers: P1 [compartment] (lowers the rate), MKK_P [compartment] (lowers the rate), MK_P [compartment], MKK [compartment], MK [compartment], P2 [compartment] (raises the rate), MK_PP [compartment]
   rate = compartment_1 * function_9(species_8, species_9, species_4, species_7, species_3, species_6, species_10, parameter_9, parameter_13, parameter_14, parameter_12, parameter_10, k9b)
   with k9b = 0.092
   GO:0016311
10. 10: MK_P [compartment] => MK [compartment]
   modifiers: MKK_PP [compartment] (lowers the rate), MKK_P [compartment] (lowers the rate), MK_PP [compartment] (lowers the rate), MKK [compartment], MK [compartment], P2 [compartment] (raises the rate), MK_P [compartment]
   rate = compartment_1 * function_10(species_7, species_5, species_4, species_8, species_3, species_6, species_10, parameter_10, parameter_13, parameter_14, parameter_12, parameter_9, k10b)
   with k10b = 0.086
   GO:0016311

Functions
- function_10(MK_P, MKK_PP, MKK_P, MK_PP, MKK, MK, P2, K10b, K5b, K6b, Kse2, K9b, k10b) = k10b * P2 * MK_P / K10b / (1 + MKK_PP / K5b + MKK_P / K6b + MKK / Kse2 + MK / Kse2 + MK_P / K10b + MK_PP / K9b)
- function_2(MKKK_P, MKKK, P1, MKK_PP, MKK_P, MKK, Kse1, K2a, K5a, K6a, k2a) = k2a * MKKK_P * P1 / K2a / (1 + MKKK_P / K2a + MKKK / Kse1 + MKK_PP / K5a + MKK_P / K6a + MKK / Kse1)
- function_3(k3, MKKK_P, MKK, K3, MKK_P, K4) = k3 * MKKK_P * MKK / K3 / (1 + MKK / K3 + MKK_P / K4)
- function_6(P1, MKK_P, MKK_PP, MK_P, MK_PP, MKK, MK, k6a, K6a, MKKK, MKKK_P, P2, K6b, K2a, Kse1, K5a, k6b, K5b, Kse2, K10b, K9b) = k6a * P1 * MKK_P / K6a / (1 + MKKK_P / K2a + MKKK / Kse1 + MKK_PP / K5a + MKK_P / K6a + MKK / Kse1) + k6b * P2 * MKK_P / K6b / (1 + MKK_PP / K5b + MKK_P / K6b + MKK / Kse2 + MK / Kse2 + MK_P / K10b + MK_PP / K9b)
- function_1(MKKK, K1, k1, Sig) = k1 * Sig * MKKK / (K1 + MKKK)
- function_4(k4, MKKK_P, MKK_P, K4, MKK, K3) = k4 * MKKK_P * MKK_P / K4 / (1 + MKK / K3 + MKK_P / K4)
- function_5(MKK_PP, MKK_P, MK_P, MK_PP, P1, MKK, MK, k5a, K5a, MKKK, MKKK_P, k5b, P2, K5b, K6a, Kse1, K2a, K6b, Kse2, K10b, K9b) = k5a * P1 * MKK_PP / K5a / (1 + MKKK_P / K2a + MKKK / Kse1 + MKK_PP / K5a + MKK_P / K6a + MKK / Kse1) + k5b * P2 * MKK_PP / K5b / (1 + MKK_PP / K5b + MKK_P / K6b + MKK / Kse2 + MK / Kse2 + MK_P / K10b + MK_PP / K9b)
- function_7(k7, MKK_PP, MK, K7, MK_P, K8) = k7 * MKK_PP * MK / K7 / (1 + MK / K7 + MK_P / K8)
- function_9(MK_PP, MKK_PP, MKK_P, MK_P, MKK, MK, P2, K9b, K5b, K6b, Kse2, K10b, k9b) = k9b * P2 * MK_PP / K9b / (1 + MKK_PP / K5b + MKK_P / K6b + MKK / Kse2 + MK / Kse2 + MK_P / K10b + MK_PP / K9b)
- function_8(k7, MKK_PP, MK_P, K8, MK, K7) = k7 * MKK_PP * MK_P / K8 / (1 + MK / K7 + MK_P / K8)

Parameters
parameter_1 (K1) = 100; parameter_2 (K2a) = 54.3; parameter_3 (K3) = 50.5; parameter_4 (K4) = 500; parameter_5 (K5a) = 24.3; parameter_6 (K6a) = 108.6; parameter_7 (K7) = 50.5; parameter_8 (K8) = 500; parameter_9 (K9b) = 24.3; parameter_10 (K10b) = 108.6; parameter_11 (Kse1) = 3e+51; parameter_12 (Kse2) = 3e+51
parameter_13 (K5b) = 24.3; parameter_14 (K6b) = 108.6